BAG4 (BCL2-associated athanogene 4)
Signalling relations curated in SPIKE. Organism: Homo sapiens.

Member of: BAG (family)
Downstream: BAG4 inhibits (-) TNFRSF1A by physical interaction [Bradley 2008, PMID 18161752]
Interacts with: HSPA1A (IP) [PMID 16713569]